Pathway figure: Flavones and Related Compounds: Synthesis and Biological Activity
Paper: Flavones and Related Compounds: Synthesis and Biological Activity. Denisa Leonte, et al. Molecules. 2023 Sep;28(18):6528. PMC10535985, S46

Caption: The pathway of the Suzuki–Miyaura method for obtaining substituted flavones (image adapted from Kraus and Gupta []).
